Class: catalytic receptor

Ligands:
- Endogenous: IL-5 [IL5] (agonist, non-selective; human)
- Approved drug: benralizumab (antibody, binding, selective; pKd 8.7; human)

Target: Interleukin 5 receptor, α subunit
Family: IL-3 receptor family
Genes: human IL5RA; mouse Il5ra; rat Il5ra